Galactose-6-phosphate isomerase subunit LacB (gene LACB, UniProt C0MDX5, HMDBP12423)

Organism: Streptococcus equi subsp. zooepidemicus H70
EC: 5.3.1.26
Domains: LacAB_rpiB (PF02502)

Pathways
D-galactose 6-phosphate degradation; Galactose metabolism (map00052)

Gene Ontology
Biological process: galactose catabolic process; lactose catabolic process via tagatose-6-phosphate
Molecular function: galactose-6-phosphate isomerase activity

References
PMID 19325880